MNXR186189: reaction in the MetaNetX namespace

Reaction: 3 malonyl-CoA (MNXM1106093) + Long-Chain-Acyl-ACPs (MNXM730373) + 5 NADPH (MNXM738702) = 5 CO2 (MNXM13) + 5 NADP(+) (MNXM5) + 5 CoA (MNXM727276) + Carboxyphthiodiolenone-PpsAE (MNXM744259) + 2 H2O (WATER)
Not balanced or not checked.
Compounds:
- malonyl-CoA (MNXM1106093; chebi:57384), C24H33N7O19P3S, charge -5, SMILES CC(C)(COP(=O)([O-])OP(=O)([O-])OC[C@H]1O[C@@H](N2C=NC3=C2N=CN=C3N)[C@H](O)[C@@H]1OP(=O)([O-])[O-])[C@@H](O)C(=O)NCCC(=O)NCCSC(=O)CC(=O)[O-]
- Long-Chain-Acyl-ACPs (MNXM730373; seedM:cpd27419), C27H49N3O9PS*3, charge 0, SMILES [*]CCCCCCCCCCCCC(=O)SCCNC(=O)CCNC(=O)[C@H](O)C(C)(C)COP(=O)([O-])OC[C@H]([NH2+][*])C([*])=O
- NADPH (MNXM738702; chebi:57783), C21H26N7O17P3, charge -4, SMILES NC(=O)C1=CN([C@@H]2O[C@H](COP(=O)([O-])OP(=O)([O-])OC[C@H]3O[C@@H](N4C=NC5=C4N=CN=C5N)[C@H](OP(=O)([O-])[O-])[C@@H]3O)[C@@H](O)[C@H]2O)C=CC1
- CO2 (MNXM13; chebi:16526), CO2, charge 0, SMILES O=C=O
- NADP(+) (MNXM5; chebi:58349), C21H25N7O17P3, charge -3, SMILES NC(=O)C1=CC=C[N+]([C@@H]2O[C@H](COP(=O)([O-])OP(=O)([O-])OC[C@H]3O[C@@H](N4C=NC5=C4N=CN=C5N)[C@H](OP(=O)([O-])[O-])[C@@H]3O)[C@@H](O)[C@H]2O)=C1
- CoA (MNXM727276; chebi:57287), C21H32N7O16P3S, charge -4, SMILES CC(C)(COP(=O)([O-])OP(=O)([O-])OC[C@H]1O[C@@H](N2C=NC3=C2N=CN=C3N)[C@H](O)[C@@H]1OP(=O)([O-])[O-])[C@@H](O)C(=O)NCCC(=O)NCCS
- Carboxyphthiodiolenone-PpsAE (MNXM744259; seedM:cpd36573), C39H69N3O12PS*3, charge 0, SMILES [*]CCCCCCCCCCCC[C@@H](O)C[C@H](O)CCC/C=C(\C)C(=O)C(C)C(=O)SCCNC(=O)CCNC(=O)[C@H](O)C(C)(C)COP(=O)([O-])OC[C@H]([NH2+][*])C([*])=O
- H2O (WATER; mnx:WATER), H2O, charge 0, SMILES [H]O[H]

The same reaction in each source database:
- ModelSEED rxn45250: 5 NADPH + 10 H+ + 3 Malonyl-CoA + Long-Chain-Acyl-ACPs = 2 H2O + 5 NADP + 5 CoA + 5 CO2 + Carboxyphthiodiolenone-PpsAE
